Complosome signalling dynamics governing immune activation in both immune and cancer cells
The insider's perspective: The intracellular complosome and immune cell dynamics in cancer. Alexandra Bennion, et al. Clin Transl Med. 2026 Feb;16(2). PMC12922784, F3

An overview of the complosome signalling dynamics governing immune activation in both immune and cancer cells. Schematic illustrating parallel but functionally divergent complosome signalling pathways in lymphocytes (left) and tumour cells (right). In lymphocytes, intracellular stores of C3 and C5 are cleaved within endolysosomal compartments, generating C3a and C5a that signal through intracellular and surface‐localised C3aR and C5aR, as well as CD46. Engagement of these receptors coordinates metabolic reprogramming, including increased glycolysis, nutrient uptake via GLUT1 and LAT1, mTOR activation, and controlled reactive oxygen species (ROS) production, supporting T‐cell survival, Th1 differentiation and effector functions such as IFN‐γ production and cytotoxic mediator release. In tumour cells, cell‐intrinsic complement activation similarly engages C3aR and C5aR localised to endosomes, lysosomes, mitochondria and the endoplasmic reticulum. Downstream intracellular complosome signalling preferentially activates pro‐survival and pro‐tumorigenic pathways, including PI3K‐AKT‐mTOR signalling, NF‐κB and HIF‐1α transcriptional programmes, inflammasome activation and sustained ROS production. These pathways promote metabolic adaptation, resistance to stress, inflammatory signalling and tumour progression, while shaping an immunosuppressive microenvironment through recruitment of myeloid‐derived suppressor cells (MDSCs), regulatory T cells and M2‐polarised macrophages. Key unanswered questions include the temporal regulation of intracellular complement activation and the extent to which complosome signalling is conserved across tumour types and immune subsets. Created with BioRender.com

Candidate Homo sapiens genes, from OCR of the figure and alias matching: CD28, CD46, TH, MTOR
Candidate Mus musculus genes, from OCR of the figure and alias matching: Cd28, Cd46, cla, tor, Th, Mtor
